Possible Homo sapiens genes, matched automatically to the figure's text: TANK, IRF7, IRF3, PDE3B
Possible Mus musculus genes, matched automatically to the figure's text: Tank, Irf7, Irf3, Pde3b

Caption: Potential mechanisms of IKKε in diseases. 1) IKKε may induce inflammation through the NF-κB pathway, leading to rheumatoid arthritis. 2) IKKε in hepatic stellate cells (HSCs) activates the NF-κB pathway to secrete cytokines such as IL-1α, which inhibits the insulin signaling pathway in hepatic cells and interferes with glucose and lipid metabolism. 3) IKKε is involved in innate immune responses by phosphorylating interferon regulatory factor 3 (IRF3) and interferon regulatory factor 7 (IRF7). DDX3 enhances the phosphorylation of IKKε and promotes phosphorylation of IRF3, and eventually promotes IFNβ promoter activation. 4) IKKε is activated by PDE-3B phosphorylated at serine 318. Activated PDE-3B reduces cAMP content in adipocytes and inhibits uncoupling protein-1 (UCP1) gene transcription, improving the resistance of adipocytes to catecholamines and inducing obesity.
Paper: Role of IKKε in the Metabolic Diseases: Physiology, Pathophysiology, and Pharmacology. Qing-Ao Xiao, et al. Front Pharmacol. 2022;13:888588. PMC9162805, F3
Pathway figure: IKKE in the Metabolic Diseases: Physiology, Pathophysiology, and Pharmacology
